Organism: Homo sapiens

Regulation collected from pathway and interaction resources:
1. NPY (Pro-neuropeptide Y) acts on [this gene product] [CellTalkDB, Cellinker, EMBRACE, Fantom5, Ramilowski2015, connectomeDB2020, iTALK, talklr; PMID 26621486, 21314817]
2. GCG (Pro-glucagon) acts on [this gene product] [Cellinker; PMID 21314817]
3. GIP (Gastric inhibitory polypeptide) acts on [this gene product] [Cellinker; PMID 21314817]
4. GRP (Gastrin-releasing peptide) acts on [this gene product] [Cellinker; PMID 21314817]
5. NPPB (Natriuretic peptides B) acts on [this gene product] [Cellinker; PMID 21314817]
6. PAM (Peptidyl-glycine alpha-amidating monooxygenase) acts on [this gene product] [Cellinker; PMID 21314817]
7. PYY (Peptide YY) acts on [this gene product] [CellTalkDB, Cellinker, Fantom5, Ramilowski2015, connectomeDB2020, iTALK, talklr; PMID 21314817]
8. TAC1 (Protachykinin-1) acts on [this gene product] [Cellinker; PMID 21314817]
9. AR (Androgen receptor) regulates transcription of [this gene product] [HTRIdb; PMID 20610535]
10. EGR1 (Early growth response protein 1) activates (majority of sources) or inhibits [this gene product] [ExTRI, SIGNOR, TRRUST, DoRothEA confidence D; PMID 20515787]
11. ETV6 (Transcription factor ETV6) induces transcription of [this gene product] [ExTRI, NTNU.Curated; PMID 22262849]
12. TWIST1 (Twist-related protein 1) induces transcription of [this gene product] [SIGNOR; PMID 20646316]
13. hsa-miR-329-5p targets the mRNA of [this gene product] [miRTarBase; PMID 38459511]
14. Small molecules without a cited paper, each acts on [this gene product]: 24826799 [CancerDrugsDB]
15. Binding partners, no direction known: [this gene product] [HINT, HPRD; PMID 15809306, 9065413]

Intercellular roles and location: adhesion, cell adhesion, cell surface, extracellular, intracellular, plasma membrane, secreted, transmembrane
NetPath pathways: Thymic stromal lymphopoietin (TSLP)

Target: FAP
Identifier: Q12884
Protein name: Prolyl endopeptidase FAP